Propranolol B1-Adrenergic Cardiac Muscle Relaxation Action Pathway (SMP0126225, PW127811)

Organism: Homo sapiens
Category: Drug Action

Summary:
On the World Health Organization's List of Essential Medicines and a prototypical drug of its class, propranolol is a non-cardioselective beta blocker and it is typically synthesized as a racemic mixture of 2 enantiomers where the S(-)-enantiomer has approximately 100 times the binding affinity for beta adrenergic receptors. It can be administered intravenously to the bloodstream or orally, where it passes through hepatic portal circulation, and enters the bloodstream to act on peripheral cells. This pathway focuses on cardiovascular effects of propranolol but as a relatively lipophilic drug, it can accumulate in the brain. In the brain, it antagonizes serotonergic receptors and inhibits (via receptor antagonism) adrenergic receptors - its psychiatric effects are under research currently. It may also be used for infant hemangioma. In the periphery, propranolol can target beta-1, beta-2, and beta-3 adrenergic receptors (hence its reduced selectivity compared to newer beta blockers, which has clinical implications in the treatment of dysrhythmias) to interfere with the normal epinephrine to adrenergic receptor binding, thus acting as a competitive antagonist - its cardiovascular effects on the beta-1 adrenergic receptor are responsible for its primary therapeutic use as a class II antidysrhythmic agent. It is also an antihypertensive and antianginal agent. In bronchial and vascular smooth muscle, propranolol can compete with epinephrine for beta-2 adrenergic receptors. By competing with catecholamines for adrenergic receptors, it inhibits sympathetic stimulation of the heart. The reduction of neurotransmitters binding to beta receptor proteins in the heart inhibits adenylate cyclase type 1. Because adenylate cyclase type 1 typically activates cAMP synthesis, which in turn activates PKA production, which then activates SRC and nitric oxide synthase, its inhibition causes the inhibition of cAMP, PKA, SRC and nitric oxide synthase signaling. Following this chain of reactions, we see that the inhibition of nitric oxide synthase reduces nitric oxide production outside the cell which results in vasoconstriction. On a different end of this reaction chain, the inhibition of SRC in essence causes the activation of Caspase 3 and Caspase 9. This Caspase cascade leads to cell apoptosis. The net result of all these reactions is a decreased sympathetic effect on cardiac cells, causing the heart rate to slow and arterial blood pressure to lower; thus, propranolol administration and binding reduces resting heart rate, cardiac output, afterload, blood pressure and orthostatic hypotension. By prolonging diastolic time, it can prevent re-infarction. One potentially less than desirable effect of non-selective beta blockers like propranolol is the bronchoconstrictive effect exerted by antagonizing beta-2 adrenergic receptors in the lungs. Clinically, it is used to increase atrioventricular block to treat supraventricular dysrhythmias. Propranolol also reduce sympathetic activity to manage hyperthyroidism, anxiety and tremor. As a result, propranolol is used to treat hypertension, angina, migraine headaches, and hypertrophic subaortic stenosis. It can be found under the brand names Hemangeol, Hemangiol, Inderal, and Innopran. Some side effects of using propranolol may include dizziness, tiredness, and difficulties sleeping. Propranolol is administered as an oral capsule or tablet.

Proteins:
Tropomyosin alpha-1 chain (TPM1, P09493); Tropomyosin beta chain (TPM2, P07951); Beta-1 adrenergic receptor (ADRB1, P08588); Ryanodine receptor 2 (RYR2, Q92736); cAMP-dependent protein kinase type I-alpha regulatory subunit (PRKAR1A, P10644); Sodium/calcium exchanger 1 (SLC8A1, P32418); Sarcoplasmic/endoplasmic reticulum calcium ATPase 2 (ATP2A2, P16615); cAMP-dependent protein kinase catalytic subunit alpha (PRKACA, P17612)

Compounds and other labels in the diagram:
Activation; Adenosine diphosphate; Adenosine triphosphate; Calcium; Epinephrine; Phosphate; Propranolol; Sodium; Troponin; Water

References:
PMID 29126136, PMID 1563214, PMID 21738233, PMID 32743714, PMID 10441323, PMID 10441324, PMID 2844796, PMID 1374913, PMID 11241183